Relations of Homo sapiens ISCA2 in Comparative Toxicogenomics Database, through Pathway Commons
This database curates links between chemicals and genes. Its gene-to-gene pairs are inferred by rule, often only because both genes are linked to the same chemical, so the cited papers may not show a direct effect.

ISCA2 has its state changed by AQP7 [PMID 11972053, 32406909]; AQP9 [PMID 11972053, 19341753, 32406909]; AS3MT [PMID 28537708, 32406909]; CTSL [PMID 23968587, 32406909]; GSTO1 [PMID 16930657, 32406909]; PNP [PMID 12928150, 19248796, 32406909]; SLCO1B1 [PMID 16479312, 32406909].
ISCA2 is affected by (-)-epigallocatechin 3-gallate [PMID 22079256]; 17beta-estradiol [PMID 31614463]; CGP 52608 [PMID 28238834]; arsenite(3-) [PMID 32406909]; copper(II) sulfate [PMID 19549813]; cyclosporin A [PMID 25562108]; disodium selenite [PMID 18175754]; doxorubicin [PMID 29803840]; glycidyl methacrylate [PMID 36641056]; hydralazine [PMID 17183730]; paracetamol [PMID 25704631]; perfluorooctanoic acid [PMID 26879310]; potassium chromate [PMID 22079256]; testosterone [PMID 33359661]; urethane [PMID 28818685]; valproic acid [PMID 17183730, 19101580, 29154799].
ISCA2 is in a complex with G3BP1; RORA.